Reaction: O-Phospho-tau-protein (MNXM20039) + ADP (MNXM40333) = tau-Protein (MNXM21985) + ATP (MNXM3)
Not balanced or not checked.

The same reaction in each source database:
- KEGG: ATP + tau-Protein <=> ADP + O-Phospho-tau-protein
- MetaCyc: ATP + a tau protein = ADP + an O-phospho-tau protein
- ModelSEED: ATP + tau-Protein = ADP + O-Phospho-tau-protein
- ModelSEED: ATP + Tau-proteins = ADP + O-phospho-tau-proteins

Names: ATP:tau-protein O-phosphotransferase; R03744; protein tau kinase; ATP:[tau-protein] O-phosphotransferase; ATP:tau-protein O-hosphotransferase; CDK5/p23; GSK; STK31; TAU-PROTEIN-KINASE-RXN.c; TPK; TPK I; TPK II; TTK; [tau-protein] kinase; brain protein kinase PK40erk; cdk5/p20; glycogen synthase kinase-3beta; tau kinase; tau-protein kinase; tau-protein kinase I; tau-protein kinase II; tau-tubulin kinase; [tau protein] kinase
EC numbers: 2.7.11.26 ([tau protein] kinase)
Source identifiers: KEGG R03744, MetaCyc TAU-PROTEIN-KINASE-RXN, ModelSEED rxn06470, ModelSEED rxn27273
MetaNetX MNXR108391
